Organism: Homo sapiens

Steps in order:

Reaction 1: L-cysteine + oxygen → 3-sulfinoalanine + H+
cys + O2 -> 3-sulfinoalanine + H+
Compartment: cytosol
Enzyme or catalyst: CDO (CDO1) (EC 1.13.11.20)
Followed by: step 2

Reaction 2: 3-sulfinoalanine + H+ → CO2 + hypotaurine
3-sulfinoalanine + H+ -> hypotaurine + CO2
Compartment: cytosol
Enzyme or catalyst: Cysteine sulfinic acid decarboxylase (CSAD) (EC 4.1.1.29)
Followed by: step 3

Reaction 3: hypotaurine + NAD+ + H2O → taurine + NADH + H+
hypotaurine + NAD+ + H2O -> taurine + NADH + H+
Compartment: cytosol
EC 1.8.1.3

Genes (2): CDO1, CSAD

Name of the pathway: taurine biosynthesis
HumanCyc (Pathway Commons 12) PWY-5331

taurine is an abundant free amino acid in mammals that takes part in many functions, including bile salt synthesis, calcium modulation, and neuroinhibition in the central nervous system. It is also essential for human vision, platelet aggregation, and insulin action (PMID 8915405, 11787586). Taurine is produced from the sulfur-containing amino acids L-cystine and cys. Its production has been documented in many tissues, including the liver, kidney, white and brown adipose tissues (PMID 12200766), pineal gland (PMID 7411136) and retina (PMID 6348793). cys is rapidly oxidized in liver cystosol to its S-oxidation product, 3-sulfinoalanine, in a reaction catalyzed by monomer-8844. The product of this reaction, 3-sulfinoalanine, lies at a metabolic branch point. It can be oxidized non-enzymatically to produce (R)-cysteate (although this seems to be uncommon). It can enter the mitochondria, where it is transaminated to give 3-sulfinyl-pyruvate (see the pathway L-cysteine degradation I), or it may stay in the cytosol and be decarboxylated to hypotaurine, as shown in this pathway. Hypotaurine exists in low concentrations in liver and brain, and at least 90% of it is readily oxidized to taurine. The enzyme responsible for this conversion, monomer-13317, has been purified only partially (PMID 13979247).